EIF4A3 (Homo sapiens): relations recorded in Comparative Toxicogenomics Database

EIF4A3 is affected by 2,3,7,8-tetrachlorodibenzodioxine [PMID 21570461, 22574217]; Arsenic Trioxide [PMID 19364129]; Bisphenol B [PMID 34186270]; Copper [PMID 24690739]; Cuprizon [PMID 34122009]; FR900359 [PMID 37730182]; Lactic Acid [PMID 30851411]; Licochalcone B [PMID 33647349]; aflatoxin B1 [PMID 27153756]; benzo[a]pyrene diol epoxide I [PMID 34454013]; bisphenol A [PMID 29275510, 31601247, 31629898]; bisphenol F [PMID 34186270]; caffeine [PMID 35688186]; chloropicrin [PMID 26352163]; clozapine [PMID 34122009]; copper(II) sulfate [PMID 19549813]; coumarin [PMID 35688186]; disulfiram [PMID 24690739]; hydrogen peroxide [PMID 20044591]; ivermectin [PMID 32959892]; lead(0) [PMID 19921347]; nickel atom [PMID 25583101]; paracetamol [PMID 29067470]; phenol red [PMID 31629898]; ribonucleotide.
EIF4A3 is affected by sodium arsenite [PMID 34032870]; trichostatin A [PMID 28542535]; urethane [PMID 28818685]; valproic acid [PMID 29154799].